# E3 SUMO-protein ligase PIAS2
KEGG ortholog K16063
Symbol: PIAS2
EC: 2.3.2.-

Pathways
  Ubiquitin mediated proteolysis (map04120)
  JAK-STAT signaling pathway (map04630)

Functional classification
  KEGG Orthology (KO) > Brite Hierarchies > Protein families: genetic information processing > Ubiquitin system
  Ubiquitin system > Ubiquitin ligases (E3) > UBL E3 ligases

Genes in model organisms
  Homo sapiens (human): PIAS2
  Mus musculus (house mouse): Pias2
  Rattus norvegicus (rat): Pias2
  Danio rerio (zebrafish): pias2

Cross-references
  GO: 0019789 0050681 0061665

References
  Rytinki MM et al. PIAS proteins: pleiotropic interactors associated with SUMO. Cell Mol Life Sci 66:3029-41 (2009) doi:10.1007/s00018-009-0061-z
  Shinbo Y et al. Proper SUMO-1 conjugation is essential to DJ-1 to exert its full activities. Cell Death Differ 13:96-108 (2006) doi:10.1038/sj.cdd.4401704
